Ferroptosis in cancer and cancer immunotherapy
Ferroptosis in cancer and cancer immunotherapy. Lei Zhao, et al. Cancer Commun (Lond). 2022 Feb;42(2):88-116. PMC8822596, F3

Crosstalk between ferroptosis and classic signaling pathways. (A) AMPK‐ACC‐PUFA pathway. EMP, PPP and TCA cycles all require glucose as a substrate. When glucose is lacking, insufficient intracellular energy metabolism will activate AMPK, reducing the synthesis of PUFA by inhibiting ACC. (B) HCAR/MCT1‐SREBP1‐SCD1 pathway. Lactate enhances cell lipid synthesis by inhibiting glycolysis. Lactate induces the expression of HCAR1, MCT1 and inhibiting ferroptosis by directly inhibit ACSL4. Moreover, lactate promotes the phosphorylation of AMPK, which inhibits the ability of SREBP1 to promote SCD1, which directly inhibit ferroptosis by promoting the production of CQ10 and MUFA. (C) MTORC1‐Keap1‐NRF2 pathway. PI3K‐AKT‐mTORC1 signaling pathway activation will upregulate SREBP1 and SCD1, promoting MUFA production to resist ferroptosis. In addition to degrading SLC7A11, mTORC1 also promotes the accumulation of NRF2 by phosphorylation of p62, and indirectly regulates NRF2 target genes. mTORC2 directly regulates the phosphorylation of SLC7A11. (D) Cadherin‐NE2‐Hippo‐YAP pathway. At high cell density, ECAD will send a signal to the Hippo signaling pathway through NF2, inhibiting the ferroptosis process by promoting the phosphorylation of YAP and TZA. The green box indicates inhibition of ferroptosis, and the red box indicates the inducer of ferroptosis. Abbreviations: HCAR1, lactate receptor; MCT1, lactate transporter; SREBP1, sterol regulatory element‐binding protein 1; SCD1, stearoyl‐CoA desaturase 1; MUFA, monounsaturated fatty acid; ACC, acetyl‐coenzyme A carboxylase; ACSL4, acyl‐CoA synthetase long‐chain family member 4; AMP, adenosine monophosphate; AMPK, AMP‐activated protein kinase; ATP, adenosine triphosphate; BECN1, beclin 1; EMP, Embden‐Meyerhof‐Parnas pathway; FTH, ferritin heavy chain; GCL, glutamate cysteine ligase; GPX4, glutathione peroxidase 4; GSS, glutathione synthetase; LPCAT3, lysophosphatidylcholine acyltransferase 3; NF2, neurofibromatosis type 2; NOX4, NADPH oxidase 4; NRF2, NFE2‐related factor 2; PI3K, phosphatidylinositol 3‐kinase; PTEN, phosphatase and tensin homolog; PUFA, polyunsaturated fatty acids; SLC7A11, cystine/glutamate antiporter solute carrier family 7 member 11; SOD1, superoxide dismutase; TAZ, PDZ‐binding motif; TCA, tricarboxylic acid; TSC, tuberous sclerosis; YAP, yes‐associated protein

Candidate Homo sapiens genes, from OCR of the figure and alias matching: BECN1, SLC7A11, GPX4, GSS, HCAR1, SOD1, ACSL4, NOX4, KEAP1, PTEN, LPCAT3, NF2, TFRC
